Reactions of EC class no EC number outside named pathways (BKMS-react) (part 2 of 12)

148. ATP + [beta-tubulin]-(alpha-L-glutamyl-gamma-L-glutamyl)-L-glutamate + n L-glutamate = [beta-tubulin]-(gamma-(poly-alpha-L-glutamyl)-L-glutamyl)-L-glutamate + n ADP + n phosphate
   enzyme: no enzyme assigned
   note: natural substrates, generic, polymer
   ids: MetaCyc RXN-20878; BRENDA BR53388
149. chorismate + NH3 = (2S)-2-amino-4-deoxychorismate + H2O
   enzyme: no enzyme assigned
   note: natural substrates
   ids: MetaCyc RXN-22711; SABIO-RK 15417; BRENDA BR53392
150. (2S)-2-amino-4-deoxychorismate + NH3 = 4-amino-4-deoxychorismate + NH3
   enzyme: no enzyme assigned
   note: natural substrates
   ids: MetaCyc RXN-22439; BRENDA BR53393
151. N-Acetyl-D-glucosamine + Oxygen <=> N-Acetyl-D-glucosamino-1,5-lactone + Hydrogen peroxide
   enzyme: no enzyme assigned
   note: natural substrates
   ids: MetaCyc RXN-22724; BRENDA BR53410
152. N-acetyl-D-galactosamine + O2 = N-acetyl-D-galactosaminolactone + H2O2
   enzyme: no enzyme assigned
   note: natural substrates
   ids: MetaCyc RXN-22727; BRENDA BR53413,BS257584
153. N-Acetyl-D-galactosamino-1,5-lactone + H2O <=> N-acetyl-D-galactosaminate
   enzyme: no enzyme assigned
   note: natural substrates
   ids: MetaCyc RXN-22728; BRENDA BR53414
154. chorismate + NH3 = 4-amino-4-deoxychorismate + H2O
   enzyme: no enzyme assigned
   note: PabB   a part of two-step reaction (see R01716, R00256+R05552); natural substrates
   ids: KEGG R05552; MetaCyc RXN-22713; SABIO-RK 5157; BRENDA BR53426
155. an N-(1-deoxy-D-fructos-1-yl)amine + O2 = a 2-[(3S,4R,5R)-3,4,5,6-tetrahydroxy-2-oxohexylidene]amine + H2O2
   enzyme: no enzyme assigned
   note: natural substrates
   ids: MetaCyc RXN-22784; BRENDA BR53444
156. 6-amino-2-hydroxypurine + H2O = xanthine + NH3
   enzyme: no enzyme assigned
   note: natural substrates
   ids: MetaCyc RXN0-6708; BRENDA BS116418
157. 2-Deoxyribose 5-phosphate + H2O = 2-Deoxyribose + phosphate
   enzyme: no enzyme assigned
   note: natural substrates
   ids: MetaCyc RXN-19383; SABIO-RK 14319; BRENDA BS13180
158. 4-nitrophenyl beta-D-glucoside + H2O = 4-nitrophenol + D-glucose
   enzyme: no enzyme assigned
   note: natural substrates
   ids: MetaCyc RXN-14722; SABIO-RK 9844; BRENDA BS13708,BS140033
159. L-glutamic acid gamma-hydroxamate + H2O = L-Glu + hydroxylamine
   enzyme: no enzyme assigned
   note: natural substrates
   ids: MetaCyc RXN1R65-43; SABIO-RK 6921; BRENDA BS140245
160. dUDP + H2O = dUMP + phosphate
   enzyme: no enzyme assigned
   note: natural substrates
   ids: MetaCyc RXN-14220; SABIO-RK 10888; BRENDA BS141301
161. dCTP + H2O = dCDP + phosphate
   enzyme: no enzyme assigned
   note: natural substrates
   ids: MetaCyc RXN-14216; SABIO-RK 7303; BRENDA BS141341
162. 2'-deoxy-ATP + H2O = 2'-deoxy-ADP + phosphate + H+/out
   enzyme: no enzyme assigned
   note: natural substrates
   ids: MetaCyc RXN-14214; SABIO-RK 7302; BRENDA BS141408
163. ATP + H2O + glycine betaine/out = ADP + phosphate + glycine betaine/in
   enzyme: no enzyme assigned
   note: natural substrates
   ids: MetaCyc TRANS-RXN-283; BRENDA BS141439
164. ATP + H2O + iron ferrichrome/out = ADP + phosphate + iron ferrichrome/in
   enzyme: no enzyme assigned
   note: natural substrates
   ids: MetaCyc TRANS-RXN-298; BRENDA BS141443
165. S-(2,4-dinitrophenyl)glutathione/in + ATP + H2O = S-(2,4-dinitrophenyl)glutathione/out + ADP + phosphate
   enzyme: no enzyme assigned
   note: natural substrates
   ids: MetaCyc TRANS-RXN-371; BRENDA BS141492
166. bis(p-nitrophenyl)phosphate + H2O = p-nitrophenol + p-nitrophenylphosphate
   enzyme: no enzyme assigned
   note: natural substrates
   ids: MetaCyc RXN0-1261; SABIO-RK 6769; BRENDA BS165380
167. desethylatrazine + H2O = 2-hydroxy-4-amino-6-(isopropylamino)-1,3,5-triazine + HCl
   enzyme: no enzyme assigned
   note: natural substrates
   ids: MetaCyc R463-RXN; BRENDA BS165615
168. O-phospho-L-tyrosine + H2O = L-tyrosine + phosphate
   enzyme: no enzyme assigned
   note: natural substrates
   ids: MetaCyc RXN-14534; SABIO-RK 13055,9571; BRENDA BS165625
169. phosphoenolpyruvate + phosphate = pyruvate + diphosphate
   enzyme: no enzyme assigned
   note: natural substrates
   ids: MetaCyc RXN-17394; BRENDA BS18491
170. (E)-hex-2-en-1-ol + NAD+ = (E)-hex-2-en-1-one + NADH
   enzyme: no enzyme assigned
   note: natural substrates
   ids: MetaCyc RXN-1348; BRENDA BS186876
171. L-cystathionine + H2O = L-cysteine + L-homoserine
   enzyme: no enzyme assigned
   note: natural substrates
   ids: MetaCyc CYSTATHIONASE-RXN; BRENDA BS19007
172. ATP + H2O + D-galactose/out = ADP + phosphate + D-galactose/in
   enzyme: no enzyme assigned
   note: natural substrates
   ids: MetaCyc ABC-18-RXN,TRANS-RXN-334; BRENDA BS190103
173. alpha-N-methyl-L-tryptophan + O2 + H2O = L-tryptophan + formaldehyde + H2O2
   enzyme: no enzyme assigned
   note: natural substrates
   ids: MetaCyc RXN0-301; SABIO-RK 7294; BRENDA BS259340
174. cyclohexane + NADPH + O2 = cyclohexanol + NADP+ + H2O
   enzyme: no enzyme assigned
   note: natural substrates
   ids: MetaCyc RXN-8697; BRENDA BS288434
175. desmosterol + S-adenosyl-L-methionine = 24-methylenedesmosterol + S-adenosyl-L-homocysteine
   enzyme: no enzyme assigned
   note: natural substrates
   ids: KEGG R03725; MetaCyc RXN-21840; BRENDA BS319705
176. 5-L-glutamyl-4-nitroanilide + glycylglycine = 4-nitroaniline + 5-L-glutamylglycylglycine
   enzyme: no enzyme assigned
   note: natural substrates
   ids: MetaCyc RXN-18093; BRENDA BS321634
177. alpha-lactose = beta-lactose
   enzyme: no enzyme assigned
   note: natural substrates
   ids: MetaCyc TRANS-RXN-24,TRANS-RXN-82; BRENDA BS323505
178. serine + 2-oxoglutarate = 3-hydroxy-2-oxopropanoate + glutamate
   enzyme: no enzyme assigned
   note: natural substrates
   ids: MetaCyc RXN-974; BRENDA BS353630
179. Asp-Phe + H2O = Asp + Phe
   enzyme: no enzyme assigned
   note: natural substrates
   ids: MetaCyc RXN-21570; BRENDA BS358882
180. oleate + ethanol = ethyl oleate + H2O
   enzyme: no enzyme assigned
   note: natural substrates
   ids: MetaCyc RXN-13423; BRENDA BS360674
181. cocaine + ethanol = cocaethylene + methanol
   enzyme: no enzyme assigned
   note: The enzyme can not catalyze the direction esterification of |FRAME: CPD-14389| with ethanol, but form |FRAME: CPD-14390| by transesterification of |FRAME:CPD-9776| |CITS: [7980644]|.; natural substrates
   ids: MetaCyc RXN-13425; BRENDA BS360686
182. maltotetraose + H2O = maltotriose + D-glucose
   enzyme: no enzyme assigned
   note: natural substrates
   ids: MetaCyc MALTET-RXN; SABIO-RK 10231; BRENDA BS361124,BS373768
183. Ala-His + H2O = Ala + His
   enzyme: no enzyme assigned
   note: This reaction is needed because automated instantiation of this case fails for the generic version |FRAME: 3.4.13.18-RXN|.; natural substrates
   ids: MetaCyc RXN0-6978; SABIO-RK 10589; BRENDA BS361508
184. CO + H2O = CO2 + H2
   enzyme: no enzyme assigned
   note: natural substrates
   ids: MetaCyc RXN-12907; BRENDA BS370136
185. D-alanine + pyridoxal 5'-phosphate = pyridoxamine 5'-phosphate + pyruvate
   enzyme: no enzyme assigned
   note: natural substrates
   ids: KEGG R01147; MetaCyc RXN0-5240; SABIO-RK 1388; BRENDA BS370552
186. H+ + 3-hydroxypropanoate + ATP + coenzyme A + NADPH = propanoyl-CoA + AMP + diphosphate + H2O + NADP+
   enzyme: no enzyme assigned
   note: This reaction integrates three different reactions, listed above.  In some organisms such as |FRAME: TAX-1108|, these three reactions are catalyzed by a single enzyme, |FRAME:CPLX-7552|. The enzyme is a natural fusion protein consisting of a CoA ligase, an enoyl-CoA hydratase, and an enoyl-CoA reductase |CITS: [11821399]|.; natural substrates
   ids: MetaCyc RXN-8968; BRENDA BS370869
187. 11-(11S)-hydroperoxy-(9Z,12Z)-octadecadienoic acid = 13-(13R)-hydroperoxy-(9Z,11E)-octadecadienoic acid
   enzyme: no enzyme assigned
   note: See |FRAME: EC-1.13.11.45|.; natural substrates
   ids: MetaCyc RXN-21284; SABIO-RK 15206; BRENDA BS371533
188. dGTP + H2O = dGDP + phosphate
   enzyme: no enzyme assigned
   note: natural substrates
   ids: MetaCyc RXN-14217; SABIO-RK 7304; BRENDA BS373042
189. UDP-4-dehydro-6-deoxy-D-glucose + NADPH = UDP-beta-L-rhamnose + NADP+
   enzyme: no enzyme assigned
   note: two-step reaction (see R08704+R08705); natural substrates
   ids: KEGG R03879; MetaCyc RXN-5481; BRENDA BS374794
190. 5-phospho-alpha-D-ribose 1-diphosphate + H2O = 5-phospho-alpha-D-ribose 1-phosphate + phosphate
   enzyme: no enzyme assigned
   note: natural substrates
   ids: MetaCyc RXN-10969; BRENDA BS376009
191. S-adenosyl-L-methionine + butyryl-[acyl-carrier protein] = 5'-methylthioadenosine + N-butyryl-L-homoserine-1,4-lactone + [acyl-carrier protein]
   enzyme: no enzyme assigned
   note: Acyl-homoserine lactones (AHLs) are produced by a number of bacterial species and are used by them to regulate the expression of virulence genes in a process known as quorum-sensing.  Each bacterial cell has a basal level of AHL and, once the population density reaches a critical level, it triggers AHL-signaling which, in turn, initiates the expression of particular virulence genes.  N-(3-oxohexanoyl)-[acyl-carrier-protein] and hexanoyl-[acyl-carrier protein] are the best substrates.  The fatty-acyl substrate is derived from fatty-acid biosynthesis through acyl-[acyl-carrier-protein] rather than from fatty-acid degradation through acyl-CoA.  S-adenosyl-L-methionine cannot be replaced by methionine, S-adenosylhomocysteine, homoserine or homoserine lactone.; natural substrates
   ids: KEGG R08939; MetaCyc RXN-10024; SABIO-RK 7009; BRENDA BS380749
192. dADP + H2O = dAMP + phosphate
   enzyme: no enzyme assigned
   note: natural substrates
   ids: MetaCyc RXN-14215; SABIO-RK 14980; BRENDA BS384566
193. dGDP + H2O = dGMP + phosphate
   enzyme: no enzyme assigned
   note: natural substrates
   ids: MetaCyc RXN-14218; SABIO-RK 13970; BRENDA BS384600
194. cob(I)alamin + ATP + H2O + H+ = adenosylcobalamin + diphosphate + phosphate
   enzyme: no enzyme assigned
   note: natural substrates
   ids: MetaCyc RXN-19333; BRENDA BS386412
195. 4-aminobenzoic acid + UDP-glucose = UDP + 4-aminobenzoyl-beta-D-glucoside
   enzyme: no enzyme assigned
   note: natural substrates
   ids: MetaCyc RXN-6142; BRENDA BS387417
196. 4-aminobenzoic acid ethyl ester + H2O = 4-aminobenzoic acid + ethanol
   enzyme: no enzyme assigned
   note: natural substrates
   ids: MetaCyc RXN-22181; SABIO-RK 11864; BRENDA BS390780
197. adenosine 5'-phosphoramidate + H2O = AMP + NH3
   enzyme: no enzyme assigned
   note: natural substrates
   ids: MetaCyc RXN-12584; SABIO-RK 12832; BRENDA BS402401
198. [histone H3]-N6,N6,N6-trimethyl-L-lysine4 + 2-oxoglutarate + O2 = [histone H3]-N6,N6-dimethyl-L-lysine4 + succinate + formaldehyde + CO2
   enzyme: no enzyme assigned
   note: natural substrates, protein
   ids: MetaCyc RXN-20622; BRENDA BS402993,BS463119
199. 4-hydroxybutanoyl-CoA = but-3-enoyl-CoA + H2O
   enzyme: no enzyme assigned
   note: natural substrates
   ids: KEGG R05337; MetaCyc RXN-20447; BRENDA BS403853
200. (9Z,11E,13S,15Z)-13-hydroperoxy-9,11,15-octadecatrienoate = (9Z,11E)-12-[(1E,3Z)-hexa-1,3-dien-1-yloxy]dodeca-9,11-dienoate + H2O
   enzyme: no enzyme assigned
   note: natural substrates
   ids: KEGG R07871; MetaCyc RXN-19662; BRENDA BS407622
201. benzoyl-CoA + 2-phenylethanol = 2-phenylethyl benzoate + CoA
   enzyme: no enzyme assigned
   note: natural substrates
   ids: MetaCyc RXN-11265; BRENDA BS410749
202. hydroxylamine + 2 acceptor + H2O = nitrite + 2 reduced acceptor + H+
   enzyme: no enzyme assigned
   note: natural substrates, generic
   ids: MetaCyc RXN-3462; BRENDA BS413414
203. cholesterol + reduced ferredoxin [iron-sulfur] cluster + O2 = 26-hydroxycholesterol + oxidized ferredoxin [iron-sulfur] cluster + H2O
   enzyme: no enzyme assigned
   note: natural substrates, generic, protein
   ids: MetaCyc RXN-17656; BRENDA BS418546
204. 8-oxo-dGTP + 2 H2O = 8-oxo-dGMP + 2 phosphate
   enzyme: no enzyme assigned
   note: natural substrates
   ids: MetaCyc RXN-14205; BRENDA BS422714
205. ginsenoside C-Mc1 + H2O = ginsenoside C-Mc + D-glucopyranose
   enzyme: no enzyme assigned
   note: natural substrates
   ids: MetaCyc RXN-14612; BRENDA BS423588
206. ginsenoside C-Mx1 + H2O = ginsenoside C-Mx + D-glucopyranose
   enzyme: no enzyme assigned
   note: natural substrates
   ids: MetaCyc RXN-14614; BRENDA BS423589
207. ginsenoside C-O + H2O = ginsenoside C-Y + D-glucopyranose
   enzyme: no enzyme assigned
   note: natural substrates
   ids: MetaCyc RXN-14609; BRENDA BS423590
208. ginsenoside R1 + H2O = ginsenoside Rg1 + D-xylose
   enzyme: no enzyme assigned
   note: natural substrates
   ids: MetaCyc RXN-14581; BRENDA BS423592
209. ginsenoside Rb2 + H2O = ginsenoside C-O + D-glucopyranose
   enzyme: no enzyme assigned
   note: natural substrates
   ids: MetaCyc RXN-14608; BRENDA BS423598
210. ginsenoside Rb3 + H2O = ginsenoside C-Mx1 + D-glucopyranose
   enzyme: no enzyme assigned
   note: natural substrates
   ids: MetaCyc RXN-14613; BRENDA BS423602
211. ginsenoside Rc + H2O = ginsenoside C-Mc1 + D-glucopyranose
   enzyme: no enzyme assigned
   note: natural substrates
   ids: MetaCyc RXN-14610; BRENDA BS423606
212. ginsenoside Rf + H2O = ginsenoside Rh1 + D-glucose
   enzyme: no enzyme assigned
   note: natural substrates
   ids: MetaCyc RXN-14584; BRENDA BS423615
213. ginsenoside Rh1 + H2O = protopanaxatriol + D-glucose
   enzyme: no enzyme assigned
   note: natural substrates
   ids: MetaCyc RXN-14586; BRENDA BS423619,BS448647
214. gypenoside XVII + H2O = gypenoside LXXV + D-glucopyranose
   enzyme: no enzyme assigned
   note: natural substrates
   ids: MetaCyc RXN-11134; BRENDA BS423657
215. isobutyl acetate + H2O = isobutanol + acetate
   enzyme: no enzyme assigned
   note: natural substrates
   ids: MetaCyc RXN-19386; SABIO-RK 13428; BRENDA BS428711
216. guanosine 3',5'-bis(diphosphate) + 2 H2O = guanosine 3',5'-bisphoshate + 2 phosphate
   enzyme: no enzyme assigned
   note: natural substrates
   ids: MetaCyc RXN0-7291; BRENDA BS430234
217. linoleic acid + H2O = 10-hydroxy-12(Z)-octadecenoic acid
   enzyme: no enzyme assigned
   note: natural substrates
   ids: MetaCyc RXN-22219; BRENDA BS430359
218. 4-hydroxybutanoyl-CoA + NADH + H+ = 4-hydroxybutanal + CoA + NAD+
   enzyme: no enzyme assigned
   note: natural substrates
   ids: MetaCyc RXN-12594_WOP; BRENDA BS440117
219. 4-hydroxybutanoyl-CoA + NADPH + H+ = 4-hydroxybutanal + CoA + NADP+
   enzyme: no enzyme assigned
   note: natural substrates
   ids: MetaCyc RXN-12594; BRENDA BS440118
220. 4-pyridoxate + NAD+ = 5-formyl-3-hydroxy-2-methylpyridine-4-carboxylate + NADH + H+
   enzyme: no enzyme assigned
   note: natural substrates
   ids: MetaCyc RXN-19622; SABIO-RK 2845; BRENDA BS442213
221. 5-nitro-1,2-benzoxazole = 2-hydroxy-5-nitrobenzonitrile
   enzyme: no enzyme assigned
   note: natural substrates
   ids: MetaCyc RXN0-7143; BRENDA BS444823
222. ATP + H2O + riboflavin[side 1] = ADP + phosphate + riboflavin[side 2]
   enzyme: no enzyme assigned
   note: natural substrates
   ids: MetaCyc TRANS-RXN-458; BRENDA BS445128
223. ATP + H2O + S-(bimanyl)glutathione[side 1] = ADP + phosphate + S-(bimanyl)glutathione[side 2]
   enzyme: no enzyme assigned
   note: natural substrates
   ids: MetaCyc TRANS-RXN-372; BRENDA BS445161
224. hydroxylanosterol + 2 reduced ferredoxin [iron-sulfur] cluster + 2 H+ + O2 = oxolanosterol + 2 oxidized ferredoxin [iron-sulfur] cluster + 2 H2O
   enzyme: no enzyme assigned
   note: natural substrates, generic, polymer, protein
   ids: MetaCyc RXN-20128; BRENDA BS447617
225. lanosterol + 2 reduced ferredoxin [iron-sulfur] cluster + 2 H+ + O2 = hydroxylanosterol + 2 oxidized ferredoxin [iron-sulfur] cluster + H2O
   enzyme: no enzyme assigned
   note: natural substrates, generic, polymer, protein
   ids: MetaCyc RXN-20127; BRENDA BS447679
226. iron(III)-enterobactin complex + H+ = iron(III)-enterobactin complex + H+
   enzyme: no enzyme assigned
   note: natural substrates
   ids: MetaCyc RXN0-1682,RXN0-1721,RXN0-2181,RXN0-6938; BRENDA BS449916
227. [histone H4]-N6-methyl-L-lysine 20 + 2-oxoglutarate + O2 = [histone H4]-L-lysine 20 + succinate + formaldehyde + CO2
   enzyme: no enzyme assigned
   note: natural substrates, protein
   ids: MetaCyc RXN-20639; BRENDA BS450888
228. beta-D-arabinose = alpha-D-arabinose
   enzyme: no enzyme assigned
   note: natural substrates
   ids: MetaCyc RXN0-7221; BRENDA BS453608
229. (2Z,6Z)-farnesyl diphosphate + isopentenyl diphosphate = diphosphate + nerylneryl diphosphate
   enzyme: no enzyme assigned
   note: natural substrates
   ids: MetaCyc RXN-21772; BRENDA BS457041
230. 2-hydroxy-3-methylhexadecanoyl-CoA = 2-methylpentadecanal + formyl-CoA
   enzyme: no enzyme assigned
   note: natural substrates
   ids: MetaCyc RXN-14105; SABIO-RK 14308; BRENDA BS458925
231. L-DELTA1-tetrahydrodipicolinate + NH4+ + NADPH = meso-2,6-diaminoheptanedioate + NADP+
   enzyme: no enzyme assigned
   note: natural substrates
   ids: MetaCyc RXN-14246; BRENDA BS461152
232. L-Thr = L-Thr
   enzyme: no enzyme assigned
   note: natural substrates
   ids: MetaCyc TRANS-RXN-72,TRANS-RXN0-0244; BRENDA BS851
233. starch + H2O = maltotetraose
   enzyme: no enzyme assigned
   note: natural substrates
   ids: MetaCyc ISOAMYL-RXN; BRENDA BS94544,BS94545
234. alpha-L-arabinose = beta-L-arabinose
   enzyme: no enzyme assigned
   note: natural substrates
   ids: MetaCyc TRANS-RXN-10,TRANS-RXN-40; SABIO-RK 9762; BRENDA BS955
235. alpha-D-xylose = beta-D-xylose
   enzyme: no enzyme assigned
   note: natural substrates
   ids: MetaCyc TRANS-RXN-30; SABIO-RK 9795; BRENDA BS957
236. [pyruvate dehydrogenase (acetyl-transferring)] phosphate + H2O = [pyruvate dehydrogenase (acetyl-transferring)] + phosphate
   enzyme: no enzyme assigned
   note: natural substrates
   ids: KEGG R03151,R03273,R03450,R03515,R03993,R04542; SABIO-RK 13674; BRENDA BR11744,BR11747,BR15943,BR15944,BR47933,BS358870
237. UDP-N-acetyl-alpha-D-glucosamine + lipopolysaccharide = UDP + N-acetyl-alpha-D-glucosaminyllipopolysaccharide
   enzyme: no enzyme assigned
   note: natural substrates
   ids: KEGG R01996; SABIO-RK 2035; BRENDA BR44235
238. 24-methylidenecycloartanol + 2 ferrocytochrome b5 + O2 + 2 H+ = 4alpha-(hydroxymethyl)-4beta,14alpha-dimethyl-9beta,19-cyclo-5alpha-ergost-24(241)-en-3beta-ol + 2 ferricytochrome b5 + H2O
   enzyme: no enzyme assigned
   note: natural substrates, protein
   ids: MetaCyc RXN-11926; BRENDA BR52724
239. 4alpha-formyl-4beta,14alpha-dimethyl-9beta,19-cyclo-5alpha-ergost-24(241)-en-3beta-ol + 2 ferrocytochrome b5 + O2 + 2 H+ = 3beta-hydroxy-4beta,14alpha-dimethyl-9beta,19-cyclo-5alpha-ergost-24(241)-en-4alpha-carboxylate + 2 ferricytochrome b5 + H2O
   enzyme: no enzyme assigned
   note: natural substrates, protein
   ids: MetaCyc RXN-11927; BRENDA BR52726
240. 4alpha-formylergosta-7,24(241)-dien-3beta-ol + 2 ferrocytochrome b5 + O2 + 2 H+ = 3beta-hydroxyergosta-7,24(241)-dien-4alpha-carboxylate + 2 ferricytochrome b5 + H2O
   enzyme: no enzyme assigned
   note: natural substrates, protein
   ids: MetaCyc RXN-11932; BRENDA BR52730
241. (2S)-2-nitrosobutanedioate + NADPH + H+ + O2 = (2S)-2-nitrobutanedioate + NADP+ + H2O
   enzyme: no enzyme assigned
   note: natural substrates
   ids: MetaCyc RXN-22532; BRENDA BR53341
242. a 2-[(3S,4R,5R)-3,4,5,6-tetrahydroxy-2-oxohexylidene]amine + H2O = D-glucosone + an amine
   enzyme: no enzyme assigned
   note: natural substrates
   ids: MetaCyc RXN-22785; BRENDA BR53445
243. beta-chloro-L-Ala + H2O = pyruvate + Cl- + NH4+
   enzyme: no enzyme assigned
   note: unclear reaction; natural substrates
   ids: KEGG R01032; SABIO-RK 1320; BRENDA BS1311
244. D-galacturonate + NAD+ + H2O = D-galactarate + NADH + H+
   enzyme: no enzyme assigned
   note: natural substrates
   ids: KEGG R01981; BRENDA BS187685
245. D-glucuronate + NAD+ + H2O = D-glucaric acid + NADH + H+
   enzyme: no enzyme assigned
   note: natural substrates
   ids: BRENDA BS187686
246. 4-Carboxy-2-hydroxymuconate semialdehyde + NADP+ + H2O <=> (1E,3E)-4-Hydroxybuta-1,3-diene-1,2,4-tricarboxylate + NADPH + H+
   enzyme: no enzyme assigned
   note: natural substrates
   ids: KEGG R04453; BRENDA BS189229
247. 5-chloro-2-hydroxy-[1,4]-benzoquinone + NADH = 5-chloro-1,2,4-trihydroxybenzene + NAD+
   enzyme: no enzyme assigned
   note: natural substrates
   ids: BRENDA BS189464
248. S-adenosyl-L-methionine + cycloartenol = S-adenosyl-L-homocysteine + (24R)-24-methylcycloart-25-en-3beta-ol
   enzyme: no enzyme assigned
   note: natural substrates
   ids: KEGG R05760; BRENDA BS189512
249. furfural + H2O + O2 = 2-furoic acid + H2O2
   enzyme: no enzyme assigned
   note: natural substrates
   ids: BRENDA BS258214
250. 2,5-dihydroxypyridine + O2 + H2O = maleamate + formate
   enzyme: no enzyme assigned
   note: see R09125+R09126; natural substrates
   ids: KEGG R03204; BRENDA BS261072
251. RCH2NH2 + acceptor + H2O = RCHO + NH3 + reduced acceptor
   enzyme: no enzyme assigned
   note: general reaction; natural substrates, generic
   ids: KEGG R01854; BRENDA BS261179
252. ADP-alpha-D-glucose + phosphate = ADP + alpha-D-glucose 1-phosphate
   enzyme: no enzyme assigned
   note: natural substrates
   ids: KEGG R08515; SABIO-RK 14129; BRENDA BS358539
253. all-trans-retinol = 11-cis-retinol
   enzyme: no enzyme assigned
   note: natural substrates
   ids: KEGG R02369; SABIO-RK 2316; BRENDA BS368630
254. corticosterone + NAD+ = 11-dehydrocorticosterone + NADH + H+
   enzyme: no enzyme assigned
   note: natural substrates
   ids: SABIO-RK 3598; BRENDA BS370902
255. UDP-galactose + digalactosyldiacylglycerol = UDP + trigalactosyldiacylglycerol
   enzyme: no enzyme assigned
   note: natural substrates, generic
   ids: KEGG R05080; BRENDA BS377966
256. starch = alpha,alpha-trehalose
   enzyme: no enzyme assigned
   note: natural substrates, multi-step reaction
   ids: BRENDA BS393543
257. beta-Alanine + Ammonia <=> 3-Aminopropiononitrile + 2 H2O
   enzyme: no enzyme assigned
   note: two-step reaction   enzyme not yet characterized (nitrilase or nitrile hydratase + amidase); natural substrates
   ids: KEGG R00917; BRENDA BS395704
258. ATP + an L-amino acid + an L-amino acid = ADP + phosphate + L-aminoacyl-L-amino acid
   enzyme: no enzyme assigned
   note: natural substrates, generic
   ids: KEGG R07642; BRENDA BS398757
259. lycopene = beta-carotene
   enzyme: no enzyme assigned
   note: multi-step reaction (see R03824+R05341); natural substrates, multi-step reaction
   ids: KEGG R03823; BRENDA BS415669
260. zeta-carotene + 2 AH2 + 2 O2 = lycopene + 2 A + 4 H2O
   enzyme: no enzyme assigned
   note: multi-step reaction   see R04798 R04800; natural substrates, multi-step reaction, generic
   ids: KEGG R04799; BRENDA BS415793
261. (S)-3-sulfolactate + NADP+ = 3-sulfopyruvate + NADPH + H+
   enzyme: no enzyme assigned
   note: see R05693; natural substrates
   ids: KEGG R05694; SABIO-RK 5290; BRENDA BS419707
262. 3-sulfopyruvate + NADH + H+ = 3-sulfolactate + NAD+
   enzyme: no enzyme assigned
   note: natural substrates
   ids: KEGG R08590; BRENDA BS420009
263. 2,3-butanedione + NADPH + H+ = (R)-2-hydroxy-3-oxo-butane + NADP+
   enzyme: no enzyme assigned
   note: natural substrates
   ids: KEGG R02856; BRENDA BS438688
264. 5-Hydroxymethyl-2-furaldehyde + H2O + Oxygen <=> 5-Hydroxymethyl-2-furoate + Hydrogen peroxide
   enzyme: no enzyme assigned
   note: natural substrates
   ids: BRENDA BS440927
265. L-ascorbate + ferricytochrome b5 = monodehydroascorbate + ferrocytochrome b5 + H+
   enzyme: no enzyme assigned
   note: natural substrates, protein
   ids: KEGG R03147; BRENDA BS451177
266. 2-Oxoglutarate + Acetyl-CoA <=> trans-Homoaconitate + CoA
   enzyme: no enzyme assigned
   note: natural substrates
   ids: KEGG R08213; MetaCyc R205-RXN
267. 5'-Dehydroadenosine + Oxygen + H2O <=> 9-Riburonosyladenine + Hydrogen peroxide
   enzyme: no enzyme assigned
   note: following after R05696; This is one of the two reactions catalyzed by nucleoside:oxygen 5'-oxidoreductase (H2O2-forming), |FRAME:1.1.3.39-RXN EC 1.1.3.39|.  (1) |FRAME:RXN-11786|  (2) |FRAME:RXN-11787|  5'-dehydro nucleosides are released from the enzyme after the completion of the first reaction, and serve as substrates for the second reaction.  The overall reaction is:  |FRAME:1.1.3.39-RXN| ; natural substrates
   ids: KEGG R05697; MetaCyc RXN-11787
268. (S)-2-Acetolactate + Thiamin diphosphate <=> 2-(alpha-Hydroxyethyl)thiamine diphosphate + Pyruvate
   enzyme: no enzyme assigned
   note: TPP-dependent enzymatic reaction (see R00226), following after R00014; natural substrates
   ids: KEGG R04672; MetaCyc RXN-14037
269. L-Tyrosine <=> Phenol + Dehydroalanine
   enzyme: no enzyme assigned
   note: natural substrates
   ids: MetaCyc RXN-15579
270. beta-D-GlcNAc-(1->4)-Mur2Ac(oyl-L-Ala-gamma-D-O-P-Glu-L-Lys-D-Ala-D-Ala)-diphospho-ditrans,octacis-undecaprenol + Ammonia <=> Undecaprenyl-diphospho-N-acetylmuramoyl-(N-acetylglucosamine)-L-alanyl-D-isoglutaminyl-L-lysyl-D-alanyl-D-alanine + Orthophosphate
   enzyme: no enzyme assigned
   note: natural substrates
   ids: MetaCyc RXN-20091
271. Uracil + FMN-N5-peroxide <=> Ureidoacrylate + FMN-N5-oxide
   enzyme: no enzyme assigned
   note: natural substrates
   ids: MetaCyc RXN-20707
272. Thymine + FMN-N5-peroxide <=> Methylureidoacrylate + FMN-N5-oxide
   enzyme: no enzyme assigned
   note: natural substrates
   ids: MetaCyc RXN-20708
273. Acceptor + Ammonia + H2O + 2 Orthophosphate + 2 ADP <=> Hydroxylamine + Reduced acceptor + 2 ATP + 2 H2O
   enzyme: no enzyme assigned
   note: natural substrates, generic
   ids: KEGG R00283; MetaCyc RXN-21083
274. 3-Hydroxy-L-kynurenine + Glyoxylate <=> 4-(2-Amino-3-hydroxyphenyl)-2,4-dioxobutanoate + Glycine
   enzyme: no enzyme assigned
   note: natural substrates
   ids: MetaCyc RXN-22000; SABIO-RK 13951
275. Reduced FMN + Oxygen <=> FMN-N5-peroxide
   enzyme: no enzyme assigned
   note: natural substrates
   ids: MetaCyc RXN-22443
276. Cobamide coenzyme + H2O <=> Adenosyl cobinamide phosphate + alpha-Ribazole
   enzyme: no enzyme assigned
   note: natural substrates
   ids: MetaCyc RXN-22471
277. (3R)-3-[(Carboxylmethyl)amino]fatty acid + 2-Oxoglutarate + Oxygen <=> (3R)-3-{[Carboxy(hydroxy)methyl]amino}fatty acid + Succinate + CO2
   enzyme: no enzyme assigned
   note: natural substrates
   ids: MetaCyc RXN-22673
278. (3R)-3-{[Carboxy(hydroxy)methyl]amino}fatty acid + 2-Oxoglutarate + Oxygen <=> (3R)-3-Isocyanyl-fatty acid + Succinate + 2 CO2 + 2 H2O
   enzyme: no enzyme assigned
   note: natural substrates
   ids: MetaCyc RXN-22674
279. (Z)-Phenylacetaldehyde oxime + L-Cysteine + NADPH + Oxygen + H+ <=> S-(Phenylacetothiohydroximoyl)-L-cysteine + NADP+ + 2 H2O
   enzyme: no enzyme assigned
   note: multi-step reaction (similar to R08168, R08607+R08608); natural substrates, multi-step reaction
   ids: KEGG R08653; MetaCyc RXN-4603
280. Dibenzothiophene-5,5-dioxide + FMN-N5-peroxide <=> 2'-Hydroxybiphenyl-2-sulfinate + FMN-N5-oxide
   enzyme: no enzyme assigned
   note: natural substrates
   ids: MetaCyc RXN-623
281. 4alpha-Hydroxymethyl-4beta-methyl-5alpha-cholest-7-en-3beta-ol + 2 Ferrocytochrome b5 + Oxygen + 2 H+ <=> 3beta-Hydroxy-4beta-methyl-5alpha-cholest-7-ene-4alpha-carbaldehyde + 2 Ferricytochrome b5 + 2 H2O
   enzyme: no enzyme assigned
   note: the second step of three-step reaction (see R10057, R04501+R05733+R05734); natural substrates, protein
   ids: KEGG R05733; MetaCyc RXN-6271
282. 2 Inosine + Oxygen <=> 2 5'-Oxoinosine + 2 H2O
   enzyme: no enzyme assigned
   note: the first step of two-step reaction (see R05821, R00055+R05822)   subsequently R05822; This is one of the two reactions catalyzed by nucleoside oxidase, EC 1.1.3.28.  The two reactions are:  |FRAME: RXN-7802|;   |FRAME: RXN-7803|  5'-dehydro nucleosides are released from the enzyme after the completion of the first reaction, and serve as substrates for the second reaction.  The overall reaction is:  |FRAME: NUCLEOSIDE-OXIDASE-RXN|; natural substrates
   ids: KEGG R00055; MetaCyc RXN-7802
283. 2 5'-Oxoinosine + Oxygen <=> 2 9-Riburonosylhypoxanthine
   enzyme: no enzyme assigned
   note: the second step of two-step reaction (see R05821, R00055+R05822)   following after R00055; natural substrates
   ids: KEGG R05822; MetaCyc RXN-7803
284. 2 (1R,6S)-6-Amino-5-oxocyclohex-2-ene-1-carboxylate <=> (1R,6R)-1,4,5,5a,6,9-Hexahydrophenazine-1,6-dicarboxylate + 2 H2O
   enzyme: no enzyme assigned
   note: natural substrates
   ids: MetaCyc RXN-9034
285. Cinchonidinone <=> Cinchoninone
   enzyme: no enzyme assigned
   note: enzyme not yet characterized; natural substrates
   ids: KEGG R08560; MetaCyc RXN-9213
286. S-adenosyl-L-methionine + N-acetylneuraminic acid = S-adenosyl-L-homocysteine + N-acetyl-8-O-methyl-neuraminate
   enzyme: no enzyme assigned
   note: natural substrates
   ids: SABIO-RK 12677; BRENDA BR48878
287. ATP + glycine + an [acyl-carrier protein] = AMP + diphosphate + a glycyl-[acyl-carrier protein]
   enzyme: no enzyme assigned
   note: natural substrates
   ids: SABIO-RK 13186; BRENDA BR49266
288. hypoxanthine + NADP+ + H2O = xanthine + NADPH
   enzyme: no enzyme assigned
   note: natural substrates
   ids: SABIO-RK 6745; BRENDA BS359322
289. valganciclovir + H2O = L-valine + ganciclovir
   enzyme: no enzyme assigned
   note: natural substrates
   ids: SABIO-RK 8018; BRENDA BS399120
290. 2-hydroxyethyldisulfide + glutathione = 2-sulfanylethan-1-ol + glutathione disulfide
   enzyme: no enzyme assigned
   note: natural substrates
   ids: MetaCyc RXN0-6256; SABIO-RK 10291
291. GDP-alpha-D-mannose + H2O = D-mannose + H+ + GDP
   enzyme: no enzyme assigned
   note: natural substrates
   ids: MetaCyc GDPMANMANHYDRO-RXN; SABIO-RK 14406
292. bromoacetate + glutathione = H+ + S-(acet-2-yl)-glutathione + bromide
   enzyme: no enzyme assigned
   note: natural substrates
   ids: MetaCyc RXN0-6549; SABIO-RK 14987
293. 3'-phosphoadenylyl-sulfate + 28-homobrassinolide = adenosine 3,5'-bisphosphate + (22R,23R)-28-homobrassinolide 22-sulfate + H+
   enzyme: no enzyme assigned
   note: This reaction is predicted to occur in Arabidopsis thaliana, but, the exact location of the sulfate addition has not been conclusively determined |CITS: [17039368]|.; natural substrates
   ids: MetaCyc RXN-10869; SABIO-RK 15232
294. 3'-phosphoadenylyl-sulfate + (22R,23R)-28-homocastasterone = adenosine 3,5'-bisphosphate + (22R,23R)-28-homocastasterone 22-O-sulfate + H+
   enzyme: no enzyme assigned
   note: natural substrates
   ids: MetaCyc RXN-10874; SABIO-RK 15233
295. 3'-phosphoadenylyl-sulfate + 24-epicathasterone = adenosine 3,5'-bisphosphate + 24-epicathasterone-22-O-sulfate + H+
   enzyme: no enzyme assigned
   note: natural substrates
   ids: MetaCyc RXN-10880; SABIO-RK 15234
296. ecdysone 22-phosphate + H2O = ecdysone + phosphate
   enzyme: no enzyme assigned
   note: natural substrates
   ids: MetaCyc RXN-14766; SABIO-RK 6845
297. 2 Bilirubin-glucuronoside <=> Bilirubin + Bilirubin beta-diglucuronide
   enzyme: no enzyme assigned
   note: natural substrates
   ids: KEGG R00062
298. Protein <=> L-Alanyl-tRNA
   enzyme: no enzyme assigned
   note: incomplete reaction; natural substrates, nucleotide
   ids: KEGG R00165
299. Protein <=> L-Leucyl-tRNA
   enzyme: no enzyme assigned
   note: incomplete reaction; natural substrates, nucleotide
   ids: KEGG R00166
300. L-Arginyl-tRNA(Arg) <=> Protein-L-arginine
   enzyme: no enzyme assigned
   note: incomplete reaction; natural substrates, nucleotide
   ids: KEGG R00167
301. Protein <=> L-Valyl-tRNA(Val)
   enzyme: no enzyme assigned
   note: incomplete reaction; natural substrates, nucleotide
   ids: KEGG R00168
302. Protein <=> L-Glutamyl-tRNA(Glu)
   enzyme: no enzyme assigned
   note: incomplete reaction; natural substrates, nucleotide
   ids: KEGG R00169
303. Protein <=> L-Isoleucyl-tRNA(Ile)
   enzyme: no enzyme assigned
   note: incomplete; natural substrates, nucleotide
   ids: KEGG R00170
304. Protein <=> Selenomethionyl-tRNA(Met)
   enzyme: no enzyme assigned
   note: incomplete reaction; natural substrates, nucleotide
   ids: KEGG R00172
305. L-Glutamate <=> Poly-gamma-D-glutamate
   enzyme: no enzyme assigned
   note: multi-step reaction; natural substrates, multi-step reaction
   ids: KEGG R00263
306. UDP-N-acetyl-alpha-D-glucosamine <=> Glycolipid
   enzyme: no enzyme assigned
   note: natural substrates
   ids: KEGG R00422
307. UDP-N-acetyl-alpha-D-glucosamine <=> Mucopolysaccharide
   enzyme: no enzyme assigned
   note: incomplete reaction   general reaction (see R05327, map00533 and map00534 ); natural substrates, polymer
   ids: KEGG R00423
308. L-Lysine <=> L-Pipecolate
   enzyme: no enzyme assigned
   note: four-step reaction (see R00715+R02313+R02317+R08414); natural substrates
   ids: KEGG R00459
309. S-Adenosyl-L-methionine + tRNA adenine <=> S-Adenosyl-L-homocysteine + tRNA containing N1-methyladenine
   enzyme: no enzyme assigned
   note: natural substrates, generic, nucleotide
   ids: KEGG R00596
310. S-Adenosyl-L-methionine + tRNA guanine <=> S-Adenosyl-L-homocysteine + tRNA containing N2-methylguanine
   enzyme: no enzyme assigned
   note: natural substrates, generic, nucleotide
   ids: KEGG R00598
311. S-Adenosyl-L-methionine + L-Tryptophan <=> S-Adenosyl-L-homocysteine + Abrine
   enzyme: no enzyme assigned
   note: enzyme not yet characterized; natural substrates
   ids: KEGG R00683
312. 2 Nitrite + Oxygen <=> 2 Nitrate
   enzyme: no enzyme assigned
   note: multi-step reaction (probably identical to R01106+R00081); natural substrates, multi-step reaction
   ids: KEGG R00800
313. beta-Alanine <=> Quinolinate
   enzyme: no enzyme assigned
   note: unclear reaction; natural substrates
   ids: KEGG R00915
314. beta-Alanine <=> beta-Nitropropanoate
   enzyme: no enzyme assigned
   note: unclear reaction; natural substrates
   ids: KEGG R00916
315. CMP-N-acetylneuraminate <=> Colominic acid(non-reducing N- or O-acylneuraminyl residue)
   enzyme: no enzyme assigned
   note: incomplete reaction; natural substrates, generic
   ids: KEGG R01119
316. CMP-N-acetylneuraminate <=> Glycolipid
   enzyme: no enzyme assigned
   note: natural substrates
   ids: KEGG R01120
317. 4-Hydroxybenzoate + Acetate + NADH + H+ <=> 4-Coumarate + 2 H2O + NAD+
   enzyme: no enzyme assigned
   note: beta-oxidation, three-step reaction (addition of water, oxidation,   cleavage); natural substrates
   ids: KEGG R01308
318. 2-Oxo acid + L-Glutamate <=> alpha-Amino acid + 2-Oxoglutarate
   enzyme: no enzyme assigned
   note: aminotransferases(sub-subclass EC 2.6.1), general reaction; natural substrates
   ids: KEGG R01339
319. Carbamoyl phosphate <=> Cyclic amidine
   enzyme: no enzyme assigned
   note: general reaction (see R01397+R01993 and following reactions, map00240)   incomplete reaction; natural substrates
   ids: KEGG R01400
320. UDP-D-xylose <=> Pentosan + UDP
   enzyme: no enzyme assigned
   note: incomplete reaction; natural substrates
   ids: KEGG R01474
321. UDP-N-acetyl-D-galactosamine <=> Glycolipid
   enzyme: no enzyme assigned
   note: natural substrates
   ids: KEGG R01537
322. D-Glutamate + Peptide <=> D-Glutamyl-peptide
   enzyme: no enzyme assigned
   note: incomplete reaction; natural substrates, generic
   ids: KEGG R01578